Caption: Trp metabolic pathway.
Paper: Effect of Gestational Diabetes on Postpartum Depression-like Behavior in Rats and Its Mechanism. Runlong Zhao, et al. Nutrients. 2022 Mar;14(6):1229. PMC8953401, F1
Pathway figure: Effect of Gestational Diabetes on Postpartum Depression-like Behavior in Rats and Its Mechanism
